# RelBE regulon

Organism: Escherichia coli K-12 MG1655
Source: RegulonDB 14.5
Regulator type: transcription factor
Targets: 3 genes (0 activated, 3 repressed, 0 both)
Site symmetry: inverted-repeat
Sequences: binding site in capitals, flanks in lower case

Regulated transcription units and genes:
- relBE-hokD (promoter relBp, sigma70): relB, Qin prophage; antitoxin/DNA-binding transcriptional repressor RelB; relE, Qin prophage; mRNA interferase toxin RelE; hokD, Qin prophage; toxic protein HokD
    repressor, site cctaagcatgTTGTAGTGCGATacttgtaatg at -13.5 from the transcription start; strong evidence (a person inferred or reviewed a computer inference of sequence function based on similarity to a consensus sequence.; binding of purified proteins; gene expression analysis). PMID 18501926
    repressor, site attacaagagGTGTAAGACATgggtagcatt at 28.0 from the transcription start; strong evidence (a person inferred or reviewed a computer inference of sequence function based on similarity to a consensus sequence.; binding of purified proteins; gene expression analysis). PMID 18501926
    repressor, site agtgcgatacTTGTAATGACATttgtaattac at 1.5 from the transcription start; confirmed evidence (a person inferred or reviewed a computer inference of sequence function based on similarity to a consensus sequence.; binding of purified proteins; site mutation; gene expression analysis). PMID 18501926, 29728462
    repressor, site gtaatgacatTTGTAATTACAAgaggtgtaag at 13.5 from the transcription start; strong evidence (a person inferred or reviewed a computer inference of sequence function based on similarity to a consensus sequence.; binding of purified proteins). PMID 18501926

Encoded by: relB, relE
Also called: RelBE; RelB-RelE
Active forms: RelBE
